MNXR193511: reaction in the MetaNetX namespace

Reaction: CMP (MNXM1103302) + alpha-Neu5Ac-(2->3)-alpha-L-FucNAm-(1->3)-alpha-D-GlcNAc-PP-undecaprenol (MNXM1132551) + H(+) (MNXM1) = CMP-N-acetyl-beta-neuraminate (MNXM1103953) + alpha-L-FucNAm-(1->3)-alpha-D-GlcNAc-PP-undecaprenol (MNXM1132547)
Mass and charge balanced.
EC numbers: 2.4.1

The same reaction in each source database:
- MetaCyc RXN-21901: CMP-N-acetyl-beta-neuraminate + alpha-L-FucNAm-(1->3)-alpha-D-GlcNAc-PP-undecaprenol => CMP + alpha-Neu5Ac-(2->3)-alpha-L-FucNAm-(1->3)-alpha-D-GlcNAc-PP-undecaprenol + H+
